Reaction: S-methyl-5'-thioadenosine + H(+) + spermine = S-adenosyl 3-(methylsulfanyl)propylamine + spermidine
Mass and charge balanced.

The same reaction in each source database:
- BiGG: S-Adenosylmethioninamine + Spermidine = 5-Methylthioadenosine + H+ + Spermine C10H30N4
- BiGG: 5-Methylthioadenosine + H+ + Spermine C10H30N4 = S-Adenosylmethioninamine + Spermidine
- KEGG: S-Adenosylmethioninamine + Spermidine <=> 5'-Methylthioadenosine + Spermine
- MetaCyc: spermidine + S-adenosyl 3-(methylsulfanyl)propylamine => H+ + spermine + S-methyl-5'-thioadenosine
- Rhea: S-adenosyl 3-(methylsulfanyl)propylamine + spermidine = spermine + S-methyl-5'-thioadenosine + H(+)
- SABIO-RK: Spermidine + S-Adenosylmethioninamine = 5'-Deoxy-5'-(methylthio)adenosine + Spermine
- ModelSEED: Spermidine + S-Adenosylmethioninamine = H+ + 5-Methylthioadenosine + Spermine
- ModelSEED: H+ + 5-Methylthioadenosine + Spermine = Spermidine + S-Adenosylmethioninamine
- VMH: S-Adenosylmethioninamine + Spermidine => h + spermine(4+) + 5-Methylthioadenosine

Names: S-adenosylmethioninamine:spermidine 3-aminopropyltransferase; Spermine synthase; R02869; S-Adenosylmethioninamine:putrescine 3-aminopropyltransferase; spermidine aminopropyltransferase; spermine synthase; spermine synthetase; sperminesynthase; R_ASAPT; spermidine synthase; thermospermine synthase
EC numbers: 2.5.1.16 (spermidine synthase); 2.5.1.22 (spermine synthase); 2.5.1.79 (thermospermine synthase)
Source identifiers: BiGG ASAPT, BiGG SPRMS, KEGG R02869, MetaCyc SPERMINE-SYNTHASE-RXN, Rhea 19973, SABIO-RK 2733, ModelSEED rxn02061, ModelSEED rxn34576, VMH SPRMS
MetaNetX MNXR190714
